Curated chemical-gene interactions, Comparative Toxicogenomics Database
Organism: Danio rerio

Interactions in context:
- the compound binds to and results in decreased activity of KCNH2 protein (PMID 14678746)

Compound: Orphenadrine (MeSH D009966)
